KLF10 (Homo sapiens): relations recorded in PhosphoSitePlus

KLF10 has its phosphorylation controlled by CDK2 [PMID 19276368, 21712546, 22424773, 23312004, 23749302, 24719451 and 3 more]; PRKCI [PMID 20953893]; PRKCZ [PMID 20953893]; RAF1 [PMID 23994618].